Reaction: ATP + Glutamate <-> Diphosphate + Glutamyl-AMP (SABIO-RK)

Agrobacterium tumefaciens: Amino acid--[acyl-carrier-protein] ligase (EC 6.2.1.n2), Atu2573 (Q7CWR3). Source: Homologs of aminoacyl-tRNA synthetases acylate carrier proteins and provide a link between ribosomal and nonribosomal peptide synthesis (PMID 20663952).
  - Glutamate + ATP => Diphosphate + Glutamyl-AMP; recombinant; pH 7.5, 30 °C; kcat 0.1 ± 0.01 s^-1, Km(Glutamate) 0.054 ± 0.009 M, kcat/Km(Glutamate) 2 ± 0.2 M^-1 s^-1, concentration(Diphosphate) 0.001 M, concentration(ATP) 0.004 M